# Gphb5+Gpha2
Organism: Mus musculus

Receptors in cell-cell communication lists:
Tshr (Thyrotropin receptor): listed by CellChatDB v2; TSH signalling; non-protein signaling; PMID 12045258